Organism: Homo sapiens

Ligands in cell-cell communication lists:
SEMA3C (Semaphorin-3C): listed by CellChatDB (via LIANA), CellChatDB v2, LIANA consensus; SEMA3 signalling; secreted signaling; PMID 27533782

Receptor: NRP1+NRP2+PLXND1